MNXR186999: reaction in the MetaNetX namespace

Reaction: (-)-deoxypodophyllotoxin + Reduced flavin + O2 = beta-peltatin + Flavin + H2O
Not balanced or not checked.
Compounds:
- (-)-deoxypodophyllotoxin (MNXM11338; chebi:4429), C22H22O7, charge 0, SMILES COC1=CC([C@@H]2C3=CC4=C(C=C3C[C@H]3COC(=O)[C@@H]32)OCO4)=CC(OC)=C1OC
- Reduced flavin (MNXM728242; seedM:cpd21035), C12H11N4O2*, charge 0, SMILES [*]N1C2=CC(C)=C(C)C=C2NC2C(=O)NC(=O)N=C21
- O2 (MNXM735438; chebi:15379), O2, charge 0, SMILES O=O
- beta-peltatin (MNXM13300; chebi:74867), C22H22O8, charge 0, SMILES COC1=CC([C@@H]2C3=CC4=C(OCO4)C(O)=C3C[C@H]3COC(=O)[C@@H]32)=CC(OC)=C1OC
- Flavin (MNXM729101; seedM:cpd11630), C12H9N4O2*, charge 0, SMILES [*]N1C2=CC(C)=C(C)C=C2N=C2C(=O)NC(=O)N=C21
- H2O (WATER; mnx:WATER), H2O, charge 0, SMILES [H]O[H]

The same reaction in each source database:
- ModelSEED rxn46660: O2 + Deoxypodophyllotoxin + Reduced flavin = H2O + H+ + Flavin + beta-peltatin
